hsa-miR-7112-3p
Homo sapiens, miRTarBase

Content: experimentally tested microRNA to target interactions; genes are those of the organism named

Weak evidence from HITS-CLIP, PMID 19536157 (3):
BCLAF3, INSYN2B, TGFBRAP1

Weak evidence from HITS-CLIP, PMID 23313552 (6):
ANKFY1, MNT, MXD1, PAPOLG, SLC6A5, ZFHX3

Weak evidence from HITS-CLIP, PMID 23824327 (13):
- ARHGAP1 (Rho GTPase activating protein 1)
- ZNF607 (zinc finger protein 607)
- TMEM59 (transmembrane protein 59)
- SLC25A4 (solute carrier family 25 member 4)
- CISD3 (CDGSH iron sulfur domain 3)
- CTBP2 (C-terminal binding protein 2)
- DAAM2 (dishevelled associated activator of morphogenesis 2)
- ZNF274 (zinc finger protein 274)
- KIAA1549L (KIAA1549 like)
- RANGAP1 (Ran GTPase activating protein 1)
- KCTD12 (potassium channel tetramerization domain containing 12)
- LONRF2 (LON peptidase N-terminal domain and ring finger 2)
- COL9A2 (collagen type IX alpha 2 chain)

Weak evidence from PAR-CLIP, PMID 20371350 (3):
- CLIP4 (CAP-Gly domain containing linker protein family member 4)
- EIF4EBP1 (eukaryotic translation initiation factor 4E binding protein 1)
- GPBP1L1 (GC-rich promoter binding protein 1 like 1)

Weak evidence from PAR-CLIP, PMID 21572407 (2):
RAMAC RAB23

Weak evidence from PAR-CLIP, PMID 22012620 (5):
- SALL1 (spalt like transcription factor 1)
- PHLPP1 (PH domain and leucine rich repeat protein phosphatase 1)
- NKIRAS2 (NFKB inhibitor interacting Ras like 2)
- U2SURP (U2 snRNP associated SURP domain containing)
- MAP1B (microtubule associated protein 1B)

Weak evidence from PAR-CLIP, PMID 23446348 (3):
- RPL9 (ribosomal protein L9)
- TMED7 (transmembrane p24 trafficking protein 7)
- NUFIP2 (nuclear FMR1 interacting protein 2)

Weak evidence from PAR-CLIP, PMID 23592263 (5):
CCND1, PEDS1, PEDS1-UBE2V1, TRAF1, UBE2V1

Weak evidence from PAR-CLIP, PMID 24398324 (1):
- ZNF281 (zinc finger protein 281)

Weak evidence from PAR-CLIP, PMID 26701625 (4):
CALM3, NUMA1, TEX261, ZNF835

Weak evidence from PAR-CLIP, PMID 27292025 (2):
- TERT (telomerase reverse transcriptase)
- USP47 (ubiquitin specific peptidase 47)
